Regulon: Rex regulon
Species: Thermoanaerobacter tengcongensis MB4
Database: RegPrecise 3
Biological process: Energy metabolism
Effector: NADH
Regulator family: Rex
Regulator locus tag: TTE0543
Regulog: Rex - Thermoanaerobacterales
Regulator type: Transcription factor
Regulation mode: repressor
Size: 33 genes in 13 operons
Method: comparative genomics reconstruction; positions are relative to the first gene's start codon

Regulated operons:
Operon adhA
  Sites: TTGATTATTTTTTAACAA at -246 (score 5.2); TTGATATAAATTTTACAA at -213 (score 5.2)
  adhA (TTE0696): Alcohol dehydrogenase (EC 1.1.1.1), Fe-dependent
Operon rex
  Site: TTGACAAGAAATTTACAA at -60 (score 4.7)
  rex (TTE0543): Redox-sensitive transcriptional regulator Rex
Operon hydG
  Site: TTGTTGAAAATTTAACAA at -93 (score 5.5)
  hydG (TTE1568): [Fe] hydrogenase maturation protein HydG
Operon hydC-CLOLEP_03890-hydD-hydB-hydA
  Sites: TTGTTAAAAAATTAATGA at -104 (score 5.2); ATGATATAATATTAACGA at -82 (score 5)
  hydC (TTE0890): NAD-reducing Fe-hydrogenase, subunit HydC (EC 1.12.7.2)
  CLOLEP_03890 (TTE0891): histidine kinase
  hydD (TTE0892): NAD-reducing Fe-hydrogenase, ferredoxin subunit HydD (EC 1.12.7.2)
  hydB (TTE0893): NAD-reducing Fe-hydrogenase, subunit HydB (EC 1.12.7.2)
  hydA (TTE0894): NAD-reducing Fe-hydrogenase, subunit HydA (EC 1.12.7.2)
Operon fnorB-fnorA
  Site: TTGGTAAAAAAATAACAA at -116 (score 5.5)
  fnorB (TTE0694): ferredoxin-NADP(+) reductase subunit beta
  fnorA (TTE0693): ferredoxin-NADP(+) reductase subunit alpha
Operon adhB
  Sites: TTGACAAATTTTTAACTA at -96 (score 5.2); TTGCAAAAAATTTAACAA at -63 (score 5.1)
  adhB (TTE0695): Alcohol dehydrogenase (EC 1.1.1.1), Zn-dependent
Operon TTE0622
  Site: TTGATAAATATTTGACAT at -73 (score 5.2)
  TTE0622: membrane spanning protein
Operon noxE
  Sites: TTGTCAACAAAAAATCAA at -158 (score 4.5); TTGATATTTTATTGACAT at -107 (score 4.8)
  noxE (TTE1884): NADH oxidase (EC 1.6.99.3)
Operon echA-echB-echC-echD-echE-echF-hypA-hypB-hypF-hypC-hypD-hypE
  Site: TTGTTAAAATAATAACAA at -144 (score 5.9)
  echA (TTE0123): Energy-conserving Ni-Fe hydrogenase (ferredoxin), subunit A
  echB (TTE0124): Energy-conserving Ni-Fe hydrogenase (ferredoxin), subunit B
  echC (TTE0125): Energy-conserving Ni-Fe hydrogenase (ferredoxin), subunit C
  echD (TTE0126): Energy-conserving Ni-Fe hydrogenase (ferredoxin), subunit D
  echE (TTE0127): Energy-conserving Ni-Fe hydrogenase (ferredoxin), subunit E
  echF (TTE0128): Energy-conserving Ni-Fe hydrogenase (ferredoxin), subunit F
  hypA (TTE0129): [NiFe] hydrogenase nickel incorporation protein HypA
  hypB (TTE0130): [NiFe] hydrogenase nickel incorporation-associated protein HypB
  hypF (TTE0131): [NiFe] hydrogenase metallocenter assembly protein HypF
  hypC (TTE0132): [NiFe] hydrogenase metallocenter assembly protein HypC
  hypD (TTE0133): [NiFe] hydrogenase metallocenter assembly protein HypD
  hypE (TTE0134): [NiFe] hydrogenase metallocenter assembly protein HypE
Operon ndh
  Sites: ATGATAAAATATTGACTA at -58 (score 5); TTGTTATAATTATATCAA at -34 (score 5.2)
  ndh (TTE2486): NADH dehydrogenase (EC 1.6.99.3)
Operon bcd-etfB-etfA-hbd-acoA
  Site: ATGTTAAAAAAATATCAA at -33 (score 5.4)
  bcd (TTE0545): Butyryl-CoA dehydrogenase (EC 1.3.99.2)
  etfB (TTE0546): Electron transfer flavoprotein, beta subunit
  etfA (TTE0547): Electron transfer flavoprotein, alpha subunit
  hbd (TTE0548): 3-hydroxybutyryl-CoA dehydrogenase (EC 1.1.1.157)
  acoA (TTE0549): Acetyl-CoA acetyltransferase (EC 2.3.1.9)
Operon PF00724
  Site: CTGTTAATAAATTAACAA at -35 (score 5.5)
  PF00724 (TTE2131): NADH:flavin oxidoreductase
Operon COG4739
  Site: TTGATAAAATTTTATCAA at -94 (score 5.5)
  COG4739 (TTE2157): Ferredoxin domain containing protein
